RHEA:53428: methylated-DNA--[protein]-cysteine S-methyltransferase

Enzyme classification: EC 2.1.1.63, methylated-DNA--[protein]-cysteine S-methyltransferase
Equation: a 4-O-methyl-thymidine in DNA + L-cysteinyl-[protein] = a thymidine in DNA + S-methyl-L-cysteinyl-[protein]
Left side:
- a 4-O-methyl-thymidine in DNA: GENERIC:13555; reactive part 4-O-methyl dTMP residue (CHEBI:137387)
- L-cysteinyl-[protein]: GENERIC:10131; reactive part L-cysteine residue (CHEBI:29950)
Right side:
- a thymidine in DNA: GENERIC:13556; reactive part dTMP residue (CHEBI:137386)
- S-methyl-L-cysteinyl-[protein]: GENERIC:10132; reactive part S-methyl-L-cysteine residue (CHEBI:82612)
Reaction SMILES (left to right): *O[C@H]1C[C@H](N2C=C(C)C(OC)=NC2=O)O[C@@H]1COP(*)(=O)[O-].*N[C@@H](CS)C(*)=O>>*O[C@H]1C[C@H](N2C=C(C)C(=O)NC2=O)O[C@@H]1COP(*)(=O)[O-].*N[C@@H](CSC)C(*)=O
Status: approved, chemically balanced.
Cross-references: EcoCyc RXN-17824; MetaCyc RXN-17824

Enzymes curated in Swiss-Prot (56 proteins, 53 organisms):
- Bacillus subtilis (strain 168): ogt, Methylated-DNA--protein-cysteine methyltransferase, constitutive (P11742; experimental; PMID:3100503); adaB, Methylated-DNA--protein-cysteine methyltransferase, inducible (P19220; experimental; PMID:3100503)
- Escherichia coli (strain K12): ada, Bifunctional transcriptional activator/DNA repair enzyme Ada (P06134; experimental; PMID:2987862); ogt, Methylated-DNA--protein-cysteine methyltransferase (P0AFH0; by sequence model)
- Methanocaldococcus jannaschii (strain ATCC 43067 / DSM 2661 / JAL-1 / JCM 10045 / NBRC 100440) (Methanococcus jannaschii): ogt, Methylated-DNA--protein-cysteine methyltransferase (Q58924; experimental; PMID:16826543)
- Saccharomyces cerevisiae (strain ATCC 204508 / S288c) (Baker's yeast): MGT1, Methylated-DNA--protein-cysteine methyltransferase (P26188; experimental; PMID:1993655, PMID:2065659)
- Thermococcus kodakarensis (strain ATCC BAA-918 / JCM 12380 / KOD1) (Pyrococcus kodakaraensis (strain KOD1)): ogt, Methylated-DNA--protein-cysteine methyltransferase (O74023; experimental; PMID:9613574)
- Acanthamoeba polyphaga mimivirus (APMV): MGMT, Probable methylated-DNA--protein-cysteine methyltransferase (Q5UNU9; by sequence model)
- Archaeoglobus fulgidus (strain ATCC 49558 / DSM 4304 / JCM 9628 / NBRC 100126 / VC-16): ogt, Methylated-DNA--protein-cysteine methyltransferase (O27970; by sequence model)
- Bos taurus (Bovine): MGMT, Methylated-DNA--protein-cysteine methyltransferase (P29177; by sequence model)
- Candida albicans (strain SC5314 / ATCC MYA-2876) (Yeast): MGT1, Methylated-DNA--protein-cysteine methyltransferase (Q5A0Y8; by sequence model)
- Candida glabrata (strain ATCC 2001 / BCRC 20586 / JCM 3761 / NBRC 0622 / NRRL Y-65 / CBS 138) (Yeast) (Nakaseomyces glabratus): MGT1, Methylated-DNA--protein-cysteine methyltransferase (Q6FNR0; by sequence model)
- Canis lupus familiaris (Dog) (Canis familiaris): MGMT, Methylated-DNA--protein-cysteine methyltransferase (Q6TDU1; by sequence model)
- Cricetulus griseus (Chinese hamster) (Cricetulus barabensis griseus): MGMT, Methylated-DNA--protein-cysteine methyltransferase (P26186; by sequence model)
- Debaryomyces hansenii (strain ATCC 36239 / CBS 767 / BCRC 21394 / JCM 1990 / NBRC 0083 / IGC 2968) (Yeast) (Torulaspora hansenii): MGT1, Methylated-DNA--protein-cysteine methyltransferase (Q6BVY4)
- Haemophilus influenzae (strain ATCC 51907 / DSM 11121 / KW20 / Rd): ogt, Methylated-DNA--protein-cysteine methyltransferase (P44687; by sequence model)
- Homo sapiens (Human): MGMT, Methylated-DNA--protein-cysteine methyltransferase (P16455; by sequence model)
- Kluyveromyces lactis (strain ATCC 8585 / CBS 2359 / DSM 70799 / NBRC 1267 / NRRL Y-1140 / WM37) (Yeast) (Candida sphaerica): MGT1, Methylated-DNA--protein-cysteine methyltransferase (Q6CPW2; by sequence model)
- Lodderomyces elongisporus (strain ATCC 11503 / CBS 2605 / JCM 1781 / NBRC 1676 / NRRL YB-4239) (Yeast) (Saccharomyces elongisporus): MGT1, Methylated-DNA--protein-cysteine methyltransferase (A5E7M8; by sequence model)
- Metallosphaera sedula (strain ATCC 51363 / DSM 5348 / JCM 9185 / NBRC 15509 / TH2): ogt, Methylated-DNA--protein-cysteine methyltransferase (A4YH39; by sequence model)
- Methanocaldococcus vulcanius (strain ATCC 700851 / DSM 12094 / M7) (Methanococcus vulcanius): ogt, Methylated-DNA--protein-cysteine methyltransferase (C9RE37; by sequence model)
- Methanopyrus kandleri (strain AV19 / DSM 6324 / JCM 9639 / NBRC 100938): ogt, Methylated-DNA--protein-cysteine methyltransferase (Q8TZ11; by similarity)
- Methanosarcina acetivorans (strain ATCC 35395 / DSM 2834 / JCM 12185 / C2A): ogt, Methylated-DNA--protein-cysteine methyltransferase (Q8TI34; by sequence model)
- Methanosarcina barkeri (strain Fusaro / DSM 804): ogt, Methylated-DNA--protein-cysteine methyltransferase (Q46EW4; by sequence model)
- Methanosarcina mazei (strain ATCC BAA-159 / DSM 3647 / Goe1 / Go1 / JCM 11833 / OCM 88) (Methanosarcina frisia): ogt, Methylated-DNA--protein-cysteine methyltransferase (Q8PY44; by sequence model)
- Methanothermobacter thermautotrophicus (strain ATCC 29096 / DSM 1053 / JCM 10044 / NBRC 100330 / Delta H) (Methanobacterium thermoautotrophicum): ogt, Methylated-DNA--protein-cysteine methyltransferase (O26715; by sequence model)
- Mus musculus (Mouse): Mgmt, Methylated-DNA--protein-cysteine methyltransferase (P26187; by sequence model)
- Mycobacterium bovis (strain ATCC BAA-935 / AF2122/97): ogt, Methylated-DNA--protein-cysteine methyltransferase (P0A697; by sequence model)
- Mycobacterium leprae (strain TN): ogt, Methylated-DNA--protein-cysteine methyltransferase (P52982; by sequence model)
- Mycobacterium tuberculosis (strain ATCC 25618 / H37Rv): ogt, Methylated-DNA--protein-cysteine methyltransferase (P9WJW5; by sequence model)
- Mycobacterium tuberculosis (strain CDC 1551 / Oshkosh): ogt, Methylated-DNA--protein-cysteine methyltransferase (P9WJW4; by sequence model)
- Mycolicibacterium paratuberculosis (strain ATCC BAA-968 / K-10) (Mycobacterium paratuberculosis): ogt, Methylated-DNA--protein-cysteine methyltransferase (Q9ZET8; by sequence model)
- Pyrobaculum aerophilum (strain ATCC 51768 / DSM 7523 / JCM 9630 / CIP 104966 / NBRC 100827 / IM2): ogt, Methylated-DNA--protein-cysteine methyltransferase (O93728; by similarity)
- Pyrococcus abyssi (strain GE5 / Orsay): ogt, Methylated-DNA--protein-cysteine methyltransferase (Q9V1N7; by similarity)
- Pyrococcus furiosus (strain ATCC 43587 / DSM 3638 / JCM 8422 / Vc1): ogt, Methylated-DNA--protein-cysteine methyltransferase (Q8TZV2; by sequence model)
- Pyrococcus horikoshii (strain ATCC 700860 / DSM 12428 / JCM 9974 / NBRC 100139 / OT-3): ogt, Methylated-DNA--protein-cysteine methyltransferase (O59499; by similarity)
- Pyrococcus sp. (strain NA2): ogt, Methylated-DNA--protein-cysteine methyltransferase (F4HK38; by similarity)
- Rattus norvegicus (Rat): Mgmt, Methylated-DNA--protein-cysteine methyltransferase (P24528; by sequence model)
- Saccharolobus islandicus (strain L.S.2.15 / Lassen #1) (Sulfolobus islandicus): ogt, Methylated-DNA--protein-cysteine methyltransferase (C3MKT6; by sequence model)
- Saccharolobus islandicus (strain M.14.25 / Kamchatka #1) (Sulfolobus islandicus): ogt, Methylated-DNA--protein-cysteine methyltransferase (C3MUC6; by sequence model)
- Saccharolobus islandicus (strain M.16.27) (Sulfolobus islandicus): ogt, Methylated-DNA--protein-cysteine methyltransferase (C3N1B4; by sequence model)
- Saccharolobus islandicus (strain M.16.4 / Kamchatka #3) (Sulfolobus islandicus): ogt, Methylated-DNA--protein-cysteine methyltransferase (C4KKV8; by sequence model)
- Saccharolobus islandicus (strain Y.G.57.14 / Yellowstone #1) (Sulfolobus islandicus): ogt, Methylated-DNA--protein-cysteine methyltransferase (C3N9B4; by sequence model)
- Saccharolobus islandicus (strain Y.N.15.51 / Yellowstone #2) (Sulfolobus islandicus): ogt, Methylated-DNA--protein-cysteine methyltransferase (C3NMY2; by sequence model)
- Saccharolobus solfataricus (strain ATCC 35092 / DSM 1617 / JCM 11322 / P2) (Sulfolobus solfataricus): ogt, Methylated-DNA--protein-cysteine methyltransferase (Q97VW7; by sequence model)
- Saccharomyces cerevisiae (strain YJM789) (Baker's yeast): MGT1, Methylated-DNA--protein-cysteine methyltransferase (A6ZXD3; by similarity)
- Salmonella typhi: ogt, Methylated-DNA--protein-cysteine methyltransferase (P0A2U1; by sequence model)
- Salmonella typhimurium (strain LT2 / SGSC1412 / ATCC 700720): ogt, Methylated-DNA--protein-cysteine methyltransferase (P0A2U0; by sequence model); ada, Regulatory protein ada (P26189; by similarity)
- Scheffersomyces stipitis (strain ATCC 58785 / CBS 6054 / NBRC 10063 / NRRL Y-11545) (Yeast) (Pichia stipitis): MGT1, Methylated-DNA--protein-cysteine methyltransferase (A3LZM4; by sequence model)
- Shigella flexneri: ogt, Methylated-DNA--protein-cysteine methyltransferase (P0AFH1; by sequence model)
- Sulfolobus acidocaldarius (strain ATCC 33909 / DSM 639 / JCM 8929 / NBRC 15157 / NCIMB 11770): ogt, Methylated-DNA--protein-cysteine methyltransferase (Q4J9C6; by sequence model)
- Sulfurisphaera tokodaii (strain DSM 16993 / JCM 10545 / NBRC 100140 / 7) (Sulfolobus tokodaii): ogt, Methylated-DNA--protein-cysteine methyltransferase (Q973C7; by sequence model)
- Thermococcus barophilus (strain DSM 11836 / MP): ogt, Methylated-DNA--protein-cysteine methyltransferase (F0LIT8; by sequence model)
- Thermococcus gammatolerans (strain DSM 15229 / JCM 11827 / EJ3): ogt, Methylated-DNA--protein-cysteine methyltransferase (C5A3L5; by similarity)
- Thermococcus sibiricus (strain DSM 12597 / MM 739): ogt, Methylated-DNA--protein-cysteine methyltransferase (C6A382; by similarity)

Literature: PMID:7008792, PMID:2670886, PMID:1993655, PMID:2987862, PMID:2825131, PMID:1544541, PMID:7000780, PMID:2065659, PMID:2394694
